Organism: Listeria welshimeri serovar 6b (strain ATCC 35897 / DSM 20650 / CCUG 15529 / CIP 8149 / NCTC 11857 / SLCC 5334 / V8)

Member: Fructose-1,6-bisphosphatase class 3, gene fbp (lwe0821), UniProt A0AGV7, EC 3.1.3.11
  beta-D-fructose 1,6-bisphosphate + H2O = beta-D-fructose 6-phosphate + phosphate [RHEA:11064]
  Cofactors: Mn(2+)
  Evidence for the pathway: by sequence model
Member: Glucose-6-phosphate isomerase, gene pgi (lwe2316), UniProt A0AL52, EC 5.3.1.9
  alpha-D-glucose 6-phosphate = beta-D-fructose 6-phosphate [RHEA:11816]
  Location: Cytoplasm
  Function: Catalyzes the reversible isomerization of glucose-6-phosphate to fructose-6-phosphate.
  Evidence for the pathway: by sequence model

Pathway: gluconeogenesis (carbohydrate biosynthesis) in Listeria welshimeri serovar 6b (strain ATCC 35897 / DSM 20650 / CCUG 15529 / CIP 8149 / NCTC 11857 / SLCC 5334 / V8).
